APOM: pathway-derived functional interactions
Reactome functional interaction network. Organism: Homo sapiens.

- APOM is acted on by [expression control] HNF4A.